Curated chemical-gene interactions, Comparative Toxicogenomics Database
Organism: Rattus norvegicus

The compound results in increased expression of protein:
- Ppargc1a (PMID 35868426)

Interactions in context:
- the compound inhibits the reaction [amyloid beta-protein (1-42) results in increased activity of ACHE protein] (PMID 35868426)
- the compound inhibits the reaction [amyloid beta-protein (1-42) results in decreased expression of ATP5F1A protein] (PMID 35868426)
- the compound inhibits the reaction [Hydrogen Peroxide results in increased activity of CASP3 protein] (PMID 16362428)
- the compound binds to and results in increased activity of DRD2 protein (PMID 10728880)
- the compound inhibits the reaction [Hydrogen Peroxide results in increased phosphorylation of MAPK8 protein] (PMID 16362428)
- the compound inhibits the reaction [Hydrogen Peroxide results in increased phosphorylation of MAPK9 protein] (PMID 16362428)
- the compound inhibits the reaction [amyloid beta-protein (1-42) results in decreased expression of SDHB protein] (PMID 35868426)

Effects on cell and tissue processes:
- the compound inhibits the reaction [amyloid beta-protein (1-42) results in increased ATP metabolic process], in Hippocampus (PMID 35868426)
- the compound inhibits the reaction [[amyloid beta-protein (1-42) results in increased ATP metabolic process] which results in decreased abundance of Adenosine Triphosphate], in Hippocampus (PMID 35868426)
- the compound inhibits the reaction [amyloid beta-protein (1-42) results in increased glutathione metabolic process], in Hippocampus (PMID 35868426)
- the compound inhibits the reaction [[amyloid beta-protein (1-42) results in increased glutathione metabolic process] which results in decreased abundance of Glutathione], in Hippocampus (PMID 35868426)
- the compound inhibits the reaction [amyloid beta-protein (1-42) results in increased lipid oxidation], in Hippocampus (PMID 35868426)
- the compound inhibits the reaction [[amyloid beta-protein (1-42) results in increased lipid oxidation] which results in increased abundance of Thiobarbituric Acid Reactive Substances], in Hippocampus (PMID 35868426)
- the compound inhibits the reaction [amyloid beta-protein (1-42) results in increased negative regulation of mitochondrial membrane potential], in Hippocampus, Mitochondria (PMID 35868426)
- the compound inhibits the reaction [Hydrogen Peroxide results in increased positive regulation of apoptotic process], in PC12 Cells (PMID 16362428)
- the compound inhibits the reaction [Hydrogen Peroxide results in increased positive regulation of p38MAPK cascade], in PC12 Cells (PMID 16362428)
- the compound inhibits the reaction [amyloid beta-protein (1-42) results in increased positive regulation of reactive oxygen species biosynthetic process], in Hippocampus, Mitochondria (PMID 35868426)
- the compound inhibits the reaction [Hydrogen Peroxide results in increased positive regulation of reactive oxygen species biosynthetic process], in PC12 Cells (PMID 16362428)
- the compound inhibits the reaction [amyloid beta-protein (1-42) results in increased positive regulation of release of cytochrome c from mitochondria], in Hippocampus, Mitochondria (PMID 35868426)
- the compound inhibits the reaction [amyloid beta-protein (1-42) results in increased protein localization to mitochondrion], in Hippocampus, Mitochondria (PMID 35868426)
- the compound inhibits the reaction [[amyloid beta-protein (1-42) results in increased protein localization to mitochondrion] which affects the localization of BAX protein], in Hippocampus, Mitochondria (PMID 35868426)
- the compound inhibits the reaction [[amyloid beta-protein (1-42) results in increased protein localization to mitochondrion] which affects the localization of DNM1L protein], in Hippocampus, Mitochondria (PMID 35868426)
- the compound inhibits the reaction [Hydrogen Peroxide results in increased release of cytochrome c from mitochondria], in PC12 Cells (PMID 16362428)

Compound: Pramipexole (MeSH D000077487)
